Compound: Dexamethazone metasulfobenzoate sodium
KEGG compound C12961
Also called: Dexamethasone metasulfobenzoate sodium

[Properties]
* Formula: C29H32FO9S. Na
* Exact mass: 598.1649
* Mol weight: 598.61

[Comment]
* Same as: D01510

[Cross-references]
* CAS: 3936-02-5
* PubChem: 583350
